Compound: 7-Deoxyloganetin
KEGG compound C20790

[Properties]
* Formula: C11H16O4
* Exact mass: 212.1049
* Mol weight: 212.24

[Reactions]
* Iridotrial <=> 7-Deoxyloganetin (R05090)
* UDP-glucose + 7-Deoxyloganetin <=> UDP + Deoxyloganin (R10835, EC 2.4.1.324)

[Pathways]
* Monoterpenoid biosynthesis (map00902)
* Metabolic pathways (map01100)
* Biosynthesis of secondary metabolites (map01110)

[Cross-references]
* PubChem: 254741257
